# yeaL

Organism: Escherichia coli K-12 MG1655
Source: RegulonDB 14.5
Location: 1874352-1874798, forward strand
Promoter sequences: the transcription start is the capital letter

Genes in order:
1. yeaL (b1789): DUF441 domain-containing inner membrane protein YeaL

Transcription units:
- yeaL, from promoter yeaLp, start -29 from yeaL, sequence tttatgcaaaaaacgtaaagattttctacttccttcctgcagcaagcgtaaagtaagcagGcttattattttttggcaagg. Weak evidence.
